Heptachlor
Rodentia, Comparative Toxicogenomics Database, MeSH D006533

Effects on cell and tissue processes:
- [Heptachlor co-treated with Calcium] results in increased protein kinase C activity, in Brain (PMID 2706741)
